PRKCZ (protein kinase C, zeta)
Signalling relations curated in SPIKE. Organism: Homo sapiens.

- Member of: PRKC (family)
- Downstream: PRKCZ inhibits (-) FADD by phosphorylation [de Thonel 2001, PMID 11739185]
- Downstream: PRKCZ activates (+) RELA by phosphorylation [Duran 2003, PMID 12881425]
- Downstream: PRKCZ activates (+) STAT6 by indirect [Durn 2004, PMID 15526032]
- Downstream: PRKCZ activates (+) JAK1 by phosphorylation [Durn 2004, PMID 15526032]
- Interacts with: SRC (IP) [PMID 16189514]; PDPK1 (IP) [PMID 16189514]; TRAF6 (IP) [PMID 10747026, 16189514]; PDLIM7 (IP) [PMID 16713569]; HSP90AA1 (Y2H) [PMID 20936779]; SQSTM1 (IP) [PMID 16189514]; MAP2K5 (IP) [PMID 11158308, 16189514]; PARD6A (IP) [PMID 11260256, 16189514]; IL4R [PMID 15526032]; F11R [PMID 17057644]; C1QBP (IP) [PMID 16713569]; NUCLEOLIN (IP) [PMID 16189514]; PRKCI (Y2H) [PMID 17145710]; PPP3CA (IP) [PMID 16189514]; AKT3 (Y2H) [PMID 12162751]; FADD (IP) [PMID 16189514]; VHL [PMID 17350623]; AKT1 (IP) [PMID 16189514]; YWHAB (IP) [PMID 16189514]; PRKCQ (IP) [PMID 17588663]; ADAP1 (IP) [PMID 16189514]; PARD6G (IP) [PMID 17057644]; NUMB (IP) [PMID 17203073]; RELA (IP) [PMID 12881425, 16189514]; RAF1 (IP) [PMID 16189514]
- Interacts with: CSNK2B (IP) [PMID 16713569]; PARD6B (Y2H) [PMID 11260256, 17145710]; JAK1 [PMID 15526032]